MNXR175451: 5-N-acyl-L-ornithine-ester hydrolase

Reaction: Alcohols (MNXM491162) + an N(5)-acyl-L-ornithine (MNXM96371) = an N(5)-acyl-L-ornithine ester (MNXM7581) + H2O (WATER)
Not balanced or not checked.
Compounds:
- Alcohols (MNXM491162; seedM:cpd22318), HO*, charge 0, SMILES [*]O[H]
- an N(5)-acyl-L-ornithine (MNXM96371; chebi:58111), C6H11N2O3*, charge 0, SMILES [*]C(=O)NCCC[C@H]([NH3+])C(=O)[O-]
- an N(5)-acyl-L-ornithine ester (MNXM7581; chebi:83412), C6H11N2O3*2, charge 1, SMILES [*]OC(=O)[C@@H]([NH3+])CCCNC([*])=O
- H2O (WATER; mnx:WATER), H2O, charge 0, SMILES [H]O[H]
EC numbers: 3.1.1.48 (fusarinine-C ornithinesterase)

The same reaction in each source database:
- ModelSEED rxn19741 (5-N-acyl-L-ornithine-ester hydrolase; FUSARININE-C-ORNITHINESTERASE-RXN.c; N5-acyl-L-ornithine-ester hydrolase; fusarinine-C ornithinesterase; ornithine esterase): H2O + N5-ACYL-L-ORNITHINE-ESTER = H+ + Alcohols + N5-ACYL-L-ORNITHINE
